Relations of Homo sapiens FGF1 in PhosphoSitePlus, through Pathway Commons

FGF1 has its phosphorylation controlled by PRKCD [PMID 24595027, 26844696, 27773526, 29048426].